Ortholog: taxoid 7beta-hydroxylase
KEGG ortholog K21720
Symbol: T7H
EC: 1.14.14.182

[Reactions catalysed]
- 5alpha,9alpha,10beta-Triacetoxytaxa-4(20),11-dien-2alpha,13alpha-diol + [Reduced NADPH---hemoprotein reductase] + Oxygen <=> 5alpha,9alpha,10beta-Triacetoxytaxa-4(20),11-dien-2alpha,7beta,13alpha-triol + [Oxidized NADPH---hemoprotein reductase] + H2O (R13836)

[Functional classification]
- KEGG Orthology (KO) > Not Included in Pathway or Brite > Unclassified: metabolism > Enzymes with EC numbers
- Enzymes > 1. Oxidoreductases > 1.14  Acting on paired donors, with incorporation or reduction of molecular oxygen > 1.14.14  With reduced flavin or flavoprotein as one donor, and incorporation of one atom of oxygen into the other donor > 1.14.14.182  taxoid 7beta-hydroxylase

[Cross-references]
- GO: 0036239

[References]
- Chau M et al. Taxol biosynthesis: Molecular cloning and characterization of a cytochrome P450 taxoid 7 beta-hydroxylase. Chem Biol 11:663-72 (2004) doi:10.1016/j.chembiol.2004.02.025
- Chau M and Croteau R. Molecular cloning and characterization of a cytochrome P450 taxoid 2alpha-hydroxylase involved in Taxol biosynthesis. Arch Biochem Biophys 427:48-57 (2004) doi:10.1016/j.abb.2004.04.016
